MNXR142828: Glycosyl transferase

Reaction: UDP (MNXM1102128) + Enterobactin monoglycosylated (MNXM148234) = UDP-alpha-D-glucose (MNXM1364019) + enterobactin (MNXM883)
Not balanced or not checked.

The same reaction in each source database:
- BiGG ENTERGLCT1 (Glycosyl transferase): H+ + UDP C9H11N2O12P2 + Enterobactin monoglycosylated = Enterochelin + UDPglucose
